A biochemical reaction

Equation
Sucrose + (2,1-beta-D-Fructosyl)n <=> D-Glucose + (2,1-beta-D-Fructosyl)n

Compounds
- D-Glucose (C00031, C6H12O6)
- Sucrose (C00089, C12H22O11)
- (2,1-beta-D-Fructosyl)n (C03323, (C12H20O10)n)

Substrate-product pairs
- D-Glucose / Sucrose (RC00077)
- (2,1-beta-D-Fructosyl)n / (2,1-beta-D-Fructosyl)n (RC00247)

Pathways
- Starch and sucrose metabolism (map00500)
- Metabolic pathways (map01100)

Name of this reaction: sucrose:2,1-beta-D-fructan 1-beta-D-fructosyltransferase
KEGG reaction R04194

Enzymes
- inulosucrase (EC 2.4.1.9)

Orthologs
- inulosucrase (inuJ, K20811)

Comment
- Same as: R06059

Cross-references
- RHEA: 15748
